trans-delta2-hexaenoyl-CoA (cpd16851) in ModelSEED biochemistry

Formed in:
- O2 + 2 H+ + Hexanoyl-CoA <=> H2O2 + trans-delta2-hexaenoyl-CoA (rxn13068)
Consumed in:
- H2O + trans-delta2-hexaenoyl-CoA <=> 2 H+ + 3-hydroxyhexanoyl-CoA (rxn12963)